Organism: Homo sapiens

Complexes listed under this subunit:
1. [this subunit] x10 [PDB; PDB:6ytx, PDB:6ytv]

Subunit: CALHM6